Relations of Homo sapiens USP20 in Comparative Toxicogenomics Database, through Pathway Commons
Gene-to-gene relations here were derived automatically, often by joining two papers through a shared chemical. They need not mean that one gene acts on the other.

USP20 is affected by Arsenic [PMID 25304211]; CGP 52608 [PMID 28238834]; Lactic Acid [PMID 30851411]; all-trans-retinoic acid [PMID 23724009]; aristolochic acid A [PMID 33212167]; benzo[a]pyrene [PMID 30157460]; benzo[e]pyrene [PMID 30157460]; coumarin [PMID 35688186]; genistein [PMID 16705744]; leflunomide [PMID 28988120]; methapyrilene [PMID 30157460]; potassium chromate [PMID 22714537]; silicon dioxide [PMID 25895662]; urethane [PMID 28818685].
USP20 is in a complex with RORA.